Pathway figure: Cross-talk between mitochondrial metabolism and the IIS pathway is required to trigger the mitohormetic response in C
Paper: Caenorhabditis elegans: A Useful Model for Studying Metabolic Disorders in Which Oxidative Stress Is a Contributing Factor. Elizabeth Moreno-Arriola, et al. Oxid Med Cell Longev. 2014;2014:705253. PMC4052186, F2
Possible Homo sapiens genes, matched automatically to the figure's text: IST1, PTEN, SOD3

Caption: Cross-talk between mitochondrial metabolism and the IIS pathway is required to trigger the mitohormetic response in C. elegans. The C. elegans IIS pathway contains components that are nearly identical to those of mammals []; under conditions of nutrient supply, the IIS pathway is initiated by the binding of DAF-28 or INS-7 [, ] to DAF-2 [, ], subsequently triggering a cascade of phosphorylation events to activate specific kinases that inactivate the transcriptional factor DAF-16 and its target genes (e.g., sod-3) [, ]. A similar mechanism occurs for the transcriptional factor SKN-1 via the kinases AKT-1/2 and SGK-1. Conversely, the transcriptional activity of SKN-1 is augmented by some stressors, such as oxidative stress, as a consequence of OXPHOS activity via PMK-1 kinase, culminating in the nuclear translocation of SKN-1 and its interaction with the DNA-binding sites (AREs) of its target genes (gst-10, gcs-1, and sod-1). Finally, an antioxidant response is activated to prevent ROS-mediated cellular damage, which may support the mitohormetic theory. DAF-28 and INS-7, insulin-like peptides; DAF-2, insulin/IGF-1 receptor; IST-1, insulin receptor substrate 1 ortholog; AGE-1 and AAP-1, phosphatidylinositol 3-kinases; PIP2, phosphatidylinositol (4,5)-bisphosphate; PIP3, phosphatidylinositol-3,4,5-trisphosphate (PtdIns(3,4,5)P3); PDK-1, 3-phosphoinositide-dependent kinase 1; DAF-18, homologous to human PTEN; AKT1/2 and SGK-1, orthologs of the serine/threonine kinase Akt/PKB; DAF-16, FOXO transcription factor; SKN-1, skinhead family member 1, the ortholog of mammalian Nrf-2; PMK-1, the p38 MAPK ortholog; WDR-23, possible functional homolog of Keap1; DDB-1/CUL-4, ubiquitin ligase complex; ARE, antioxidant response element; OXPHOS, oxidative phosphorylation; GST-10/gst-10, glutathione S-transferase-10; GCS-1/gcs-1, γ-glutamyl cysteine synthetase-1; and SOD-1/sod-1 and SOD-3/sod-3, superoxide dismutase-1 and -3, respectively.
